Sqstm1: innate immunity interactions
Curated in InnateDB. Organism: Mus musculus.

- CYLD physically interacts with Sqstm1 (physical interaction). anti tag coimmunoprecipitation, kidney cell line, PMID 18382763
- Complex of 3 interactors (physical association). anti tag coimmunoprecipitation, epithelial cell, embryonic kidney cell line, PMID 24011591
- Complex of 3 interactors (physical association). coimmunoprecipitation, brain, PMID 16252010
- Complex of 3 interactors (physical association). coimmunoprecipitation, macrophage, ascites, PMID 14960283
- Cyld interacts with Sqstm1 (physical association). coimmunoprecipitation, macrophage, ascites, PMID 19201866; anti tag coimmunoprecipitation, macrophage, ascites, PMID 19201866; affinity chromatography technology, PMID 18174161; affinity chromatography technology, PMID 18382763; affinity chromatography technology, PMID 21878516
- Fau interacts with Sqstm1 (physical association). coimmunoprecipitation, macrophage, ascites, PMID 20206555; affinity chromatography technology, PMID 20206555; anti bait coimmunoprecipitation, macrophage, ascites, PMID 20206555
- Gria3 interacts with Sqstm1 (physical association). coimmunoprecipitation, brain, PMID 19004011; affinity chromatography technology, PMID 19004011
- KEAP1 interacts with Sqstm1 (physical association). anti tag coimmunoprecipitation, epithelial cell, embryonic kidney cell line, PMID 20173742
- Keap1 interacts with Sqstm1 (physical association). anti tag coimmunoprecipitation, epithelial cell, embryonic kidney cell line, PMID 20173742; affinity chromatography technology, PMID 20173742; anti bait coimmunoprecipitation, embryonic fibroblast, PMID 24011591; anti tag coimmunoprecipitation, hepatocyte, PMID 24011591
- Keap1 physically interacts with Sqstm1 (physical interaction). pull down, PMID 20173742; x-ray crystallography, PMID 20173742; isothermal titration calorimetry, PMID 20173742
- MAP1LC3A physically interacts with Sqstm1 (physical interaction). pull down, PMID 18524774; x-ray crystallography, PMID 18524774
- MAP1LC3B physically interacts with Sqstm1 (physical interaction). pull down, PMID 18083104
- MYD88 interacts with Sqstm1 (physical association). anti tag coimmunoprecipitation, epithelial cell, embryonic kidney cell line, PMID 20837465
- Map3k2 interacts with Sqstm1 (physical association). surface plasmon resonance, PMID 19903815
- PELI3 interacts with Sqstm1 (physical association). anti tag coimmunoprecipitation, macrophage, ascites, PMID 25483963
- Sqstm1 interacts with GABARAPL2 (physical association). anti tag coimmunoprecipitation, fibroblast, embryonic fibroblast cell line, PMID 19250911
- Sqstm1 interacts with Gria1 (physical association). coimmunoprecipitation, brain, PMID 19004011; affinity chromatography technology, PMID 19004011
- Sqstm1 interacts with Gria2 (physical association). coimmunoprecipitation, brain, PMID 19004011; affinity chromatography technology, PMID 19004011
- Sqstm1 interacts with Irf8 (physical association). coimmunoprecipitation, macrophage, ascites, PMID 19201866; anti tag coimmunoprecipitation, kidney cell line, PMID 19201866
- Sqstm1 interacts with MAP1LC3B (physical association). anti tag coimmunoprecipitation, fibroblast, embryonic fibroblast cell line, PMID 19250911; anti tag coimmunoprecipitation, liver, PMID 18083104
- Sqstm1 interacts with Map1lc3b (physical association). coimmunoprecipitation, hepatocyte, liver, PMID 18083104
- Sqstm1 interacts with Map2k5 (physical association). two hybrid, PMID 15102471; pull down, epithelial cell, embryonic kidney cell line, PMID 19903815; surface plasmon resonance, PMID 19903815
- Sqstm1 interacts with Map3k3 (physical association). pull down, epithelial cell, embryonic kidney cell line, PMID 19903815; anti tag coimmunoprecipitation, epithelial cell, embryonic kidney cell line, PMID 19903815; surface plasmon resonance, PMID 19903815
- Sqstm1 interacts with Myd88 (physical association). anti bait coimmunoprecipitation, macrophage, ascites, PMID 20837465
- Sqstm1 interacts with Nlrc4 (physical association). coimmunoprecipitation, fibroblast, adipose tissue, PMID 24374573
- Sqstm1 interacts with Nlrp3 (physical association). coimmunoprecipitation, fibroblast, adipose tissue, PMID 24374573
- Sqstm1 interacts with Ntrk1 (physical association). anti tag coimmunoprecipitation, epithelial cell, embryonic kidney cell line, PMID 17389358; coimmunoprecipitation, neuron, PMID 17389358; affinity chromatography technology, PMID 18598672; affinity chromatography technology, PMID 17389358; affinity chromatography technology, PMID 21574998; anti bait coimmunoprecipitation, PMID 17389358
- Sqstm1 interacts with Tnfaip3 (physical association). anti bait coimmunoprecipitation, macrophage, peritoneum, PMID 25609235
- Sqstm1 interacts with Traf6 (physical association). coimmunoprecipitation, macrophage, ascites, PMID 19201866; anti tag coimmunoprecipitation, epithelial cell, embryonic kidney cell line, PMID 17389358; affinity chromatography technology, PMID 17389358
- Sqstm1 interacts with Trim21 (physical association). anti tag coimmunoprecipitation, kidney cell line, PMID 19201866
- Sqstm1 physically interacts with Cyld (physical interaction). coimmunoprecipitation, brain, PMID 18174161; coimmunoprecipitation, macrophage, bone marrow, PMID 18382763
- Sqstm1 physically interacts with Nbr1 (physical interaction). pull down, PMID 20616007
- Sqstm1 physically interacts with Ulk1 (physical interaction). anti tag coimmunoprecipitation, epithelial cell, kidney cell line, PMID 17389358